Lipoprotein biosynthesis (diacylglyceryl transfer) in Rickettsia bellii (strain RML369-C)

Class: Protein modification

Member: Phosphatidylglycerol--prolipoprotein diacylglyceryl transferase, gene lgt (RBE_0014), UniProt Q1RKL9, EC 2.5.1.145
  L-cysteinyl-[prolipoprotein] + a 1,2-diacyl-sn-glycero-3-phospho-(1'-sn-glycerol) = an S-1,2-diacyl-sn-glyceryl-L-cysteinyl-[prolipoprotein] + sn-glycerol 1-phosphate + H(+) [RHEA:56712]
  Location: Cell inner membrane; Multi-pass membrane protein
  Function: Catalyzes the transfer of the diacylglyceryl group from phosphatidylglycerol to the sulfhydryl group of the N-terminal cysteine of a prolipoprotein, the first step in the formation of mature lipoproteins.
  Evidence for the pathway: by sequence model
